Ligand: AT1G78860
Organism: Arabidopsis thaliana

Receptors in cell-cell communication lists:
- CNGC17 (Cyclic nucleotide-gated ion channel 17): listed by PlantPhoneDB; from IntAct; from BIOGRID